A biochemical reaction

[Equation]
Benzoylagmatine + H2O <=> Benzoate + Agmatine

[Compounds]
H2O (C00001, H2O)
Agmatine (C00179, C5H14N4)
Benzoate (C00180, C7H6O2)
Benzoylagmatine (C02253, C12H18N4O)

[Substrate-product pairs]
Agmatine / Benzoylagmatine (RC00096)
Benzoate / Benzoylagmatine (RC00162)

This reaction is benzoylagmatine amidohydrolase.
KEGG reaction R01425

[Enzymes]
acylagmatine amidase (EC 3.5.1.40)

[Cross-references]
RHEA: 15068
